Targetable vulnerabilities related to serine and 1C metabolism
Oncology Therapeutics Targeting the Metabolism of Amino Acids. Nefertiti Muhammad, et al. Cells. 2020 Aug;9(8):1904. PMC7463463, F2

Targetable vulnerabilities related to serine and 1C metabolism. (A) Metabolic pathways linked to serine, glycine, and 1C metabolism are shown. Serine biosynthesis requires nitrogen from glutamate and three carbons from the glycolytic intermediate G3P. Serine metabolism is directly linked to the folate cycle, which transfers one carbon unit between metabolites using THF as a carrier. In the mitochondria, serine catabolism produces glycine and 5,10-meTHF in the cytosol 5,10-meTHF is used to synthesize serine from glycine. In both compartments, 5,10-meTHF supports dTMP synthesis from dUMP, a downstream metabolite of pyrimidine synthesis. In the process 5,10-meTHF is converted to the non-carrier DHF, which is converted to THF to re-enter the folate cycle. Purine synthesis is also connected to the folate pathway through a one carbon transfer from 10-formyl. The most reduced carrier is 5-meTHF, which is derived from 5,10-meTHF. The oxidation of 5-meTHF to THF biologically functions to regenerate Met from HCY in the methionine cycle. This ensures a stable pool of SAM for DNA and histone methylation. Through HCY the methionine cycle is connected to the transsulfuration pathway, which generates GSH for ROS mitigation. (B,C) Inhibitors targeting enzymes in the folate cycle, the methionine cycle and glutathione synthesis are shown in (B) and inhibitors targeting nucleotide metabolism are illustrated in C. Metabolites are in grey, proteins are in blue, and inhibitors are in black. Proteins: AICART: 5-aminoimidazole-4-carboxamide ribonucleotide formyltransferase; DHFR: Dihydrofolate reductase; DHODH: Dihydroorotate dehydrogenase; GART: Phosphoribosylglycinamide formyltransferase; GCL: Glutamate-cysteine ligase; GSTP1-1: Class-1 π 1 isoform of glutathione s-transferase; IMPDH: Inosine monophosphate dehydrogenase; MAT2A: Methionine adenosyltransferase 2A; PHGDH: Phosphoglycerate dehydrogenase; SHMT1: Serine hydroxymethyltransferase 1; SHMT2: Serine hydroxymethyltransferase 2; TS: Thymidylate synthetase. Inhibitors: PTX: Pemetrexed; MTX: Methotrexate; LEF: Leflunomide; LTX: Lometrexol; M/P/LTX: Methotrexate, Pemetrexed, and Lometrexol; BSO: Buthionine sulphoximine; EA: Ethacrynic acid; MPA: Mycophenolic acid; AG-270; 5-FU: 5-flurouracil. Metabolites: SAM: S-adenosyl methionine; SAH: S-adenosyl-l-homocysteine; HCY: Homocysteine; Cys: Cysteine; GSH: Reduced glutathione; THF: Tetrahydrofolate; 5-meTHF: 5-methylTHF; 5,10-meTHF: 5,10-methyleneTHF; 10-formylTHF: 10-formylTHF; DHF: Dihydrofolate; Ser: Serine; Gly: Glycine; dTMP: Deoxythymidine monophosphate; dUMP: Deoxyuridine monophosphate; 5-PRA: Phosphoribosylamine; GAR: Glycineamide ribonucleotide; FGAR: N-formylglycinamide ribonucleotide; AICAR: 5-aminoimidazole-4-carboxamide ribonucleotide; FAICAR: 5-formamidoimidazole-4-carboxamide ribotide; IMP: Inosine monophosphate; XMP: Xanthosine 5′-monophosphate; DHO: Dihydroorotate; OA: Orotate; G3P: Glyceraldehyde 3-phosphate.

Text mining of the figure suggests these Homo sapiens genes: MAT2A, PHGDH, DHFR, SHMT2, SHMT1, DHODH, GART
